YNCB0018W (SGD:S000006548)
Organism: Saccharomyces cerevisiae S288C
Type: Gene Ontology causal activity model

Annotated activities:
- YNCB0018W acts in translational elongation [PMID 9023104]
- YNCB0018W has triplet codon-amino acid adaptor activity [PMID 9023104]
Other statements:
- YNCB0018W (located in cytosol) [PMID 9023104]